MNXR161214: Phospholipid: diacylglycerol acyltransferase (16:1(9Z)/20:4(5Z,8Z,11Z,14Z)/16:0)

Reaction: 1,2-Diacyl-sn-glycerol(16:1(9Z)/20:4(5Z,8Z,11Z,14Z)) (MNXM1091528) + Phosphatidylcholine(16:1(9Z)/16:0) (MNXM1093734) = 1-16:1(9Z)-2-lysophosphatidylcholine (MNXM1091650) + Triacylglycerol (16:1(9Z)/20:4(5Z,8Z,11Z,14Z)/16:0) (MNXM1094199)
Not balanced or not checked.
Compounds:
- 1,2-Diacyl-sn-glycerol(16:1(9Z)/20:4(5Z,8Z,11Z,14Z)) (MNXM1091528; biggM:12dgr1619Z204n6)
- Phosphatidylcholine(16:1(9Z)/16:0) (MNXM1093734; biggM:pc1619Z160)
- 1-16:1(9Z)-2-lysophosphatidylcholine (MNXM1091650; biggM:1agpc161)
- Triacylglycerol (16:1(9Z)/20:4(5Z,8Z,11Z,14Z)/16:0) (MNXM1094199; biggM:tag1619Z204n6160)

The same reaction in each source database:
- BiGG PLDAGAT_HDE_ARA_PALM_PC_3_c (Phospholipid: diacylglycerol acyltransferase (16:1(9Z)/20:4(5Z,8Z,11Z,14Z)/16:0)): 1-16:1(9Z)-2-lysophosphatidylcholine + Triacylglycerol (16:1(9Z)/20:4(5Z,8Z,11Z,14Z)/16:0) = Phosphatidylcholine(16:1(9Z)/16:0) + 1,2-Diacyl-sn-glycerol(16:1(9Z)/20:4(5Z,8Z,11Z,14Z))
